Pyruvate fermentation to lactate in Mesomycoplasma hyopneumoniae (Mycoplasma hyopneumoniae)

Class: Fermentation

Sub-pathway: (S)-lactate from pyruvate
Step 1 of 1: L-lactate dehydrogenase, gene ldh, UniProt P0C0J4, EC 1.1.1.27
  (S)-lactate + NAD(+) = pyruvate + NADH + H(+) [RHEA:23444]
  Location: Cytoplasm
  Function: Catalyzes the conversion of lactate to pyruvate.
  Evidence for the pathway: by sequence model
